5-methoxycarbonylmethyl-2-thiouridine-tRNA biosynthesis in Sclerotinia sclerotiorum (strain ATCC 18683 / 1980 / Ss-1) (White mold) (Whetzelinia sclerotiorum)

Class: tRNA modification

Member: Cytoplasmic tRNA 2-thiolation protein 2, gene ncs2, UniProt A7F190
  Location: Cytoplasm
  Function: Plays a central role in 2-thiolation of mcm(5)S(2)U at tRNA wobble positions of tRNA(Lys), tRNA(Glu) and tRNA(Gln). May act by forming a heterodimer with ncs6 that ligates sulfur from thiocarboxylated urm1 onto the uridine of tRNAs at wobble position. Prior mcm(5) tRNA modification by the elongator complex is required for 2-thiolation. May also be involved in protein urmylation.
  Evidence for the pathway: by sequence model
Member: Adenylyltransferase and sulfurtransferase uba4, gene uba4, UniProt A7F582, EC 2.7.7.80, 2.8.1.11
  [molybdopterin-synthase sulfur-carrier protein]-C-terminal Gly-Gly + ATP + H(+) = [molybdopterin-synthase sulfur-carrier protein]-C-terminal Gly-Gly-AMP + diphosphate [RHEA:43616]
  [molybdopterin-synthase sulfur-carrier protein]-C-terminal Gly-Gly-AMP + S-sulfanyl-L-cysteinyl-[cysteine desulfurase] + AH2 = [molybdopterin-synthase sulfur-carrier protein]-C-terminal-Gly-aminoethanethioate + L-cysteinyl-[cysteine desulfurase] + A + AMP + 2 H(+) [RHEA:48612]
  Cofactors: Zn(2+)
  Location: Cytoplasm, cytosol
  Evidence for the pathway: by sequence model
Member: Ubiquitin-related modifier 1, gene urm1, UniProt A7ETU4
  Location: Cytoplasm
  Function: Acts as a sulfur carrier required for 2-thiolation of mcm(5)S(2)U at tRNA wobble positions of cytosolic tRNA(Lys), tRNA(Glu) and tRNA(Gln). Serves as sulfur donor in tRNA 2-thiolation reaction by being thiocarboxylated (-COSH) at its C-terminus by the MOCS3 homolog UBA4. The sulfur is then transferred to tRNA to form 2-thiolation of mcm(5)S(2)U. Prior mcm(5) tRNA modification by the elongator complex is required for 2-thiolation. Also acts as a ubiquitin-like protein (UBL) that is covalently conjugated via an isopeptide bond to lysine residues of target proteins such as AHP1. The thiocarboxylated form serves as substrate for conjugation and oxidative stress specifically induces the formation of UBL-protein conjugates.
  Evidence for the pathway: by sequence model
